Pathway: IMP biosynthesis via de novo pathway
Organism: Streptococcus pneumoniae (strain ATCC BAA-255 / R6)

Class: Purine metabolism

Sub-pathway: 5-amino-1-(5-phospho-D-ribosyl)imidazole from N(2)-formyl-N(1)-(5-phospho-D-ribosyl)glycinamide
Step 2 of 2: Phosphoribosylformylglycinamidine cyclo-ligase, gene purM (spr0048), UniProt Q8DRM4, EC 6.3.3.1
  2-formamido-N(1)-(5-O-phospho-beta-D-ribosyl)acetamidine + ATP = 5-amino-1-(5-phospho-beta-D-ribosyl)imidazole + ADP + phosphate + H(+) [RHEA:23032]
  Location: Cytoplasm
  Evidence for the pathway: by sequence model

Sub-pathway: 5-amino-1-(5-phospho-D-ribosyl)imidazole-4-carboxamide from 5-amino-1-(5-phospho-D-ribosyl)imidazole-4-carboxylate
Step 1 of 2: Phosphoribosylaminoimidazole-succinocarboxamide synthase, gene purC (spr0045), UniProt Q8DRM7, EC 6.3.2.6
  5-amino-1-(5-phospho-D-ribosyl)imidazole-4-carboxylate + L-aspartate + ATP = (2S)-2-[5-amino-1-(5-phospho-beta-D-ribosyl)imidazole-4-carboxamido]succinate + ADP + phosphate + 2 H(+) [RHEA:22628]
  Evidence for the pathway: by sequence model

Sub-pathway: 5-formamido-1-(5-phospho-D-ribosyl)imidazole-4-carboxamide from 5-amino-1-(5-phospho-D-ribosyl)imidazole-4-carboxamide (10-formyl THF route)
Step 1 of 1: Bifunctional purine biosynthesis protein PurH, gene purH (spr0051), UniProt Q8DRM1, EC 2.1.2.3, 3.5.4.10
  (6R)-10-formyltetrahydrofolate + 5-amino-1-(5-phospho-beta-D-ribosyl)imidazole-4-carboxamide = 5-formamido-1-(5-phospho-D-ribosyl)imidazole-4-carboxamide + (6S)-5,6,7,8-tetrahydrofolate [RHEA:22192]
  IMP + H2O = 5-formamido-1-(5-phospho-D-ribosyl)imidazole-4-carboxamide [RHEA:18445]
  Evidence for the pathway: by sequence model

Sub-pathway: IMP from 5-formamido-1-(5-phospho-D-ribosyl)imidazole-4-carboxamide
Step 1 of 1: Bifunctional purine biosynthesis protein PurH, gene purH (spr0051), UniProt Q8DRM1, EC 2.1.2.3, 3.5.4.10
  (6R)-10-formyltetrahydrofolate + 5-amino-1-(5-phospho-beta-D-ribosyl)imidazole-4-carboxamide = 5-formamido-1-(5-phospho-D-ribosyl)imidazole-4-carboxamide + (6S)-5,6,7,8-tetrahydrofolate [RHEA:22192]
  IMP + H2O = 5-formamido-1-(5-phospho-D-ribosyl)imidazole-4-carboxamide [RHEA:18445]
  Evidence for the pathway: by sequence model

Sub-pathway: N(1)-(5-phospho-D-ribosyl)glycinamide from 5-phospho-alpha-D-ribose 1-diphosphate
Step 2 of 2: Phosphoribosylamine--glycine ligase, gene purD (spr0052), UniProt Q8DRM0, EC 6.3.4.13
  5-phospho-beta-D-ribosylamine + glycine + ATP = N(1)-(5-phospho-beta-D-ribosyl)glycinamide + ADP + phosphate + H(+) [RHEA:17453]
  Cofactors: Mg(2+), Mn(2+)
  Evidence for the pathway: by sequence model
